Kinetic measurements of one enzymatic reaction
Homo sapiens: enzyme, SLCO1B1 (Q9Y6L6). Source: CYP2C9 and OATP1B1 genetic polymorphisms affect the metabolism and transport of glimepiride and gliclazide (PMID 30030468).
  forward direction; rate law Michaelis-Menten; recombinant; 37 °C; concentration(Gliclazide) 2.5e-06 to 8e-05 M, Vmax 2.617e-10 ± 7.667e-11 mol s^-1 g^-1, Km(Gliclazide) 3.05e-05 ± 5.8e-06 M
  forward direction; rate law Michaelis-Menten; recombinant; 37 °C; Km(Gliclazide) 3.52e-05 ± 8.8e-06 M, concentration(Gliclazide) 2.5e-06 to 8e-05 M, Vmax 1.2e-10 ± 4.167e-11 mol s^-1 g^-1
  forward direction; rate law Michaelis-Menten; recombinant; 37 °C; concentration(Gliclazide) 2.5e-06 to 8e-05 M, Vmax 1.45e-10 ± 4e-11 mol s^-1 g^-1, Km(Gliclazide) 3.45e-05 ± 7.1e-06 M

Reaction: Gliclazide <-> Gliclazide (SABIO-RK)